Level of organisation: Molecular
Cell type: eukaryotic cell
Component: process ATP biosynthetic process (GO:0006754), object ATP (CHEBI:15422), action decreased
Component: process oxidative phosphorylation uncoupler activity (GO:0017077), action increased

Name: Uncoupling of oxidative phosphorylation, Reduced ability to generate ATP
Key event 1138, AOP-Wiki

Part of:
- Anticoagulant rodenticide inhibition of vitamin K epoxide reductase resulting coagulopathy and hemorrhage (AOP 187, as molecular initiating event)